Pathway: S-adenosyl-L-methionine biosynthesis
Organism: Thermoplasma volcanium (strain ATCC 51530 / DSM 4299 / JCM 9571 / NBRC 15438 / GSS1)

Class: Amino-acid biosynthesis

Sub-pathway: S-adenosyl-L-methionine from L-methionine
Step 1 of 1: S-adenosylmethionine synthase, gene mat (TV0015), UniProt Q97CT6, EC 2.5.1.6
  L-methionine + ATP + H2O = S-adenosyl-L-methionine + phosphate + diphosphate [RHEA:21080]
  Cofactors: Mg(2+)
  Function: Catalyzes the formation of S-adenosylmethionine from methionine and ATP.
  Evidence for the pathway: by sequence model
